Secondary metabolite biosynthesis in Leptosphaeria maculans (strain JN3 / isolate v23.1.3 / race Av1-4-5-6-7-8) (Blackleg fungus) (Phoma lingam)

Class: Secondary metabolite biosynthesis

Member: Phomenoic acid biosynthesis cluster cytochrome P450 monooxygenase, gene P450, UniProt E5AE41, EC 1.-.-.-
  Cofactors: heme
  Function: Cytochrome P450 monooxygenase; part of the gene cluster that mediates the biosynthesis of phomenoic acid, a long chain aliphatic carboxylic acid that does not appear to be essential for pathogenicity but may play a role in allowing to outcompete other fungi in the environmental niche via its antifungal properties (PubMed:23396262). The polyketide synthase produces the long methylated aliphatic carboxylic acid chain of phomenoic acid (Probable). The cluster-specific cytochrome P450 monooxygenase may then hydroxylate the methyl group of carbon 31 (Probable). The putative dehydrogenase YogA, which has no obvious role in phomenoic acid biosynthesis, may further modify phomenoic acid to produce a compound not identified yet (Probable).
  Evidence for the pathway: curator inference (PMID:23396262)
Member: Highly reducing polyketide synthase PKS2, gene PKS2, UniProt E5AE40, EC 2.3.1.-
  Function: Highly reducing polyketide synthase; part of the gene cluster that mediates the biosynthesis of phomenoic acid, a long chain aliphatic carboxylic acid that does not appear to be essential for pathogenicity but may play a role in allowing to outcompete other fungi in the environmental niche via its antifungal properties (PubMed:23396262). The polyketide synthase produces the long methylated aliphatic carboxylic acid chain of phomenoic acid (Probable). The cluster-specific cytochrome P450 monooxygenase may then hydroxylate the methyl group of carbon 31 (Probable). The putative dehydrogenase YogA, which has no obvious role in phomenoic acid biosynthesis, may further modify phomenoic acid to produce a compound not identified yet (Probable).
  Evidence for the pathway: experimental (PMID:23396262)
Member: Zinc-type alcohol dehydrogenase-like protein YogA, gene Yog1, UniProt E5AE42, EC 1.-.-.-
  Function: Zinc-type alcohol dehydrogenase-like protein; part of the gene cluster that mediates the biosynthesis of phomenoic acid, a long chain aliphatic carboxylic acid that does not appear to be essential for pathogenicity but may play a role in allowing to outcompete other fungi in the environmental niche via its antifungal properties (PubMed:23396262). The polyketide synthase produces the long methylated aliphatic carboxylic acid chain of phomenoic acid (Probable). The cluster-specific cytochrome P450 monooxygenase may then hydroxylate the methyl group of carbon 31 (Probable). The putative dehydrogenase YogA, which has no obvious role in phomenoic acid biosynthesis, may further modify phomenoic acid to produce a compound not identified yet (Probable).
  Evidence for the pathway: curator inference (PMID:23396262)
